Schematic illustration of a proposed model for auxin/NO signaling pathway of CR emergence in monocots
Does nitric oxide play a pivotal role downstream of auxin in promoting crown root primordia initiation in monocots?. Jie Xiong, et al. Plant Signal Behav. 2009 Oct;4(10):999-1001. PMC2801373, F1

Schematic illustration of a proposed model for auxin/NO signaling pathway of CR emergence in monocots. Auxin induces a accumulation of NO, which triggers a cGMP-dependent or cGMP-independent MAPK cascade, thus leading to primordia initiation and CR emergence.

Automatic matches of the figure's words to Homo sapiens gene names (unchecked): MAPK9, MAPK11, MAPK8, MAPK3, MAPK14, MAPK13, MAPK1, MAPK10, MAPK12
